L-lysine biosynthesis via DAP pathway in Orientia tsutsugamushi (strain Ikeda) (Rickettsia tsutsugamushi)

Class: Amino-acid biosynthesis

Sub-pathway: LL-2,6-diaminopimelate from (S)-tetrahydrodipicolinate (succinylase route)
Step 3 of 3: Succinyl-diaminopimelate desuccinylase, gene dapE (OTT_0792), UniProt B3CRZ3, EC 3.5.1.18
  N-succinyl-(2S,6S)-2,6-diaminopimelate + H2O = (2S,6S)-2,6-diaminopimelate + succinate [RHEA:22608]
  Cofactors: Zn(2+), Co(2+)
  Evidence for the pathway: by sequence model
